# CREB3L1 (cAMP responsive element binding protein 3 like 1)

Organism: Homo sapiens
Source: TRRUST v2
Content: regulatory links found by sentence-based text mining and checked by hand

Repressed targets (1):
- SLC1A4 (solute carrier family 1 member 4): PMID 17617614
